A KEGG ortholog group

Functional classification
- KEGG Orthology (KO) > Brite Hierarchies > Protein families: genetic information processing > Ribosome biogenesis
- Ribosome biogenesis > Eukaryotic type > 90S particles > Other 90S particles

Name of this ortholog: rRNA biogenesis protein RRP5
KEGG ortholog K14792
Symbol: RRP5, PDCD11

Genes in model organisms
- Homo sapiens (human): PDCD11
- Mus musculus (house mouse): Pdcd11
- Drosophila melanogaster (fruit fly): Rrp5
- Caenorhabditis elegans (nematode): let-716
- Saccharomyces cerevisiae (budding yeast): RRP5
- Arabidopsis thaliana (thale cress): AT3G11964
- Rattus norvegicus (rat): Pdcd11
- Danio rerio (zebrafish): pdcd11
- Schizosaccharomyces pombe (fission yeast): rrp5
- Oryza sativa japonica (Japanese rice): 4342673

References
- Dragon F et al. A large nucleolar U3 ribonucleoprotein required for 18S ribosomal RNA biogenesis. Nature 417:967-70 (2002) doi:10.1038/nature00769
- Sweet T et al. Evidence for involvement of NFBP in processing of ribosomal RNA. J Cell Physiol 214:381-8 (2008) doi:10.1002/jcp.21204
